Pathway figure: Statins on several pathways involved in bone metabolism
Paper: Contribution of Statins towards Periodontal Treatment: A Review. Catherine Petit, et al. Mediators Inflamm. 2019;2019:6367402. PMC6415285, F2
Text mining of the figure suggests these Homo sapiens genes: CCL2, BMP2, SMAD3

Caption: Effects of statins on several pathways involved in bone metabolism. Statins decrease osteoclastogenesis via RANK/RANKL and NF-κB signaling. Statins promote osteogenesis by increasing VEGF, BMP2, and TGF-β expression through the PI3-Akt pathway. Statins prevent inflammation-mediated bone resorption by decreasing TNF-α, via TNFR.
